1 reaction in ModelSEED biochemistry, ordered through shared intermediates.

1. Geranylgeranyl diphosphate => PPi + Casbene
  Geranylgeranyl-diphosphate diphosphate-lyase (cyclizing), rxn01488; EC 4.2.3.8

Name of this MetaCyc pathway: casbene biosynthesis
Classes: Diterpenoid Biosynthesis; Terpenoid Biosynthesis; Secondary Metabolite Biosynthesis